Left side:
- an N-acylethanolamine [N-acylethanolamine]: CHEBI:52640; formula C3H6NO2R, charge 0; SMILES *C(=O)NCCO
- a 1,2-diacyl-sn-glycero-3-phosphocholine [1,2-diacyl-sn-glycero-3-phosphocholine]: CHEBI:57643; formula C10H18NO8PR2, charge 0; SMILES [1*]C(=O)OC[C@H](COP(=O)([O-])OCC[N+](C)(C)C)OC([2*])=O
Right side:
- 2-(acylamino)ethyl fatty acid [N,O-diacylethanolamine]: CHEBI:84481; formula C4H5NO3R2, charge 0; SMILES [1*]C(=O)NCCOC([2*])=O
- a 2-acyl-sn-glycero-3-phosphocholine [2-acyl-sn-glycero-3-phosphocholine]: CHEBI:57875; formula C9H19NO7PR, charge 0; SMILES [1*]C(=O)O[C@H](CO)COP(=O)([O-])OCC[N+](C)(C)C
Reaction SMILES (left to right): *C(=O)NCCO.[1*]C(=O)OC[C@]([H])(COP(=O)([O-])OCC[N+](C)(C)C)OC([2*])=O>>[1*]C(=O)NCCOC([2*])=O.[1*]C(=O)O[C@H](CO)COP(=O)([O-])OCC[N+](C)(C)C
Status: preliminary, chemically balanced.

Enzymes curated in Swiss-Prot (5 proteins, 5 organisms):
- Bos taurus (Bovine): PLA2G15, Lysosomal phospholipase A and acyltransferase (Q8WMP9; physiological direction left-to-right; by similarity)
- Canis lupus familiaris (Dog) (Canis familiaris): PLA2G15, Lysosomal phospholipase A and acyltransferase (Q6XPZ3; physiological direction left-to-right; by similarity)
- Homo sapiens (Human): PLA2G15, Lysosomal phospholipase A and acyltransferase (Q8NCC3; physiological direction left-to-right; by similarity)
- Mus musculus (Mouse): Pla2g15, Lysosomal phospholipase A and acyltransferase (Q8VEB4; physiological direction left-to-right; curator inference; PMID:17626977)
- Rattus norvegicus (Rat): Pla2g15, Lysosomal phospholipase A and acyltransferase (Q675A5; physiological direction left-to-right; by similarity)

Literature: PMID:17626977

These participants make up RHEA:78055: an N-acylethanolamine + a 1,2-diacyl-sn-glycero-3-phosphocholine = 2-(acylamino)ethyl fatty acid + a 2-acyl-sn-glycero-3-phosphocholine
Specific form of: an N-acylethanolamine + a 1,2-diacyl-sn-glycero-3-phosphocholine = 2-(acylamino)ethyl fatty acid + a monoacyl-sn-glycero-3-phosphocholine (RHEA:44496)
